A KEGG ortholog group

## Functional classification
- KEGG Orthology (KO) > Not Included in Pathway or Brite > Unclassified: signaling and cellular processes > Structural proteins

This ortholog is twinfilin.
KEGG ortholog K08870
Symbol: TWF

## Genes in model organisms
- Homo sapiens (human): TWF2, TWF1
- Mus musculus (house mouse): Twf1, Twf2
- Drosophila melanogaster (fruit fly): twf
- Caenorhabditis elegans (nematode): twf-2
- Saccharomyces cerevisiae (budding yeast): TWF1
- Rattus norvegicus (rat): Twf1, Twf2
- Danio rerio (zebrafish): twf2, twf1a, twf1b, twf2b

## References
- Beeler JF et al. Cloning and characterization of the mouse homolog of the human A6 gene. Gene 193:31-7 (1997) PMID:9249064
